Pathway figure: Pathways controlling the epithelial-mesenchymal transition (EMT) program in prostate cancer (PC)
Paper: Estrogen Receptors in Epithelial-Mesenchymal Transition of Prostate Cancer. Erika Di Zazzo, et al. Cancers (Basel). 2019 Oct;11(10):1418. PMC6826537, F1
Possible Homo sapiens genes, matched automatically to the figure's text: SMAD3, SMAD2, CDH1, GSK3B, HES1, HES2, HEY1, HEY, CTNNB1, CDH2, FAP

Caption: Pathways controlling the epithelial-mesenchymal transition (EMT) program in prostate cancer (PC). Growth factors (e.g., transforming growth factor β (TGF-β), fibroblast growth factor (FGF), hepatocyte-derived growth factor (HGF), epidermal growth factor (EGF) and insulin-like growth factor 1 (IGF-1) released by the tumor microenvironment activate their cognate receptors (GFR, growth factor receptors; TGFβ-R, TGFβ receptor) thereby triggering downstream pathways. Through phosphoinositide-3 kinase (PI3-K), mitogen activated protein kinase (MAPK), small mother against decapentaplegic (Smad), glycogen synthase kinase-3 β (GSK3β), and nuclear factor kappa-light-chain enhancer of activated B cells (NF-κB), growth factors increase the activity of transcriptional repressors of Zinc finger E-box-binding homeobox 2 (ZEB2), Twist, and Snail families. They, in turn, down-regulate E-cadherin and other epithelial cell markers, while inducing mesenchymal proteins [,,,,,,,,]. As the ligand-bound steroid receptors (SRs) trigger rapid activation of these signaling circuits [,,], it might be hypothesized that such activation also contributes to EMT in PC. Canonical wingless-INT (Wnt) is implied in EMT of PC through activation of GSK3β. Stabilization and nuclear translocation of β-catenin then follow. This latter event leads to phosphorylation and nuclear translocation of snail family transcriptional repressors 1 (SNAI1). In such a way, the transcriptional activity of SNAI1 is enhanced []. Neurogenic locus notch homolog protein (Notch) 1–4 trans-membrane receptors can be activated by membrane-tethered ligands in mammals. Proteolytic cleavage of Notch receptors then follows, with the subsequent release of the Notch intracellular domain (NICD), which then enter nuclei to activate the transcription factors hairy and enhancer of split (HES) 1 and 2 as well as HES 1 related (HEY1). Through NF-kB, they control the expression of genes involved in EMT, such as Snail []. Mutually reinforcing mechanisms promoting the EMT program also occur. HES 1 and 2 as well as HEY1, indeed, positively affect HER2 (Erb-B2) transcription, thereby creating an activator loop of Erb-B2-dependent signaling. In such a way, PI3-K- and MAPK-dependent signaling is amplified. A role for the Notch pathway in EMT and spreading of PC has been reported [].
